Reaction: CPLX0-7800 = YgjD degradation products
Not balanced or not checked.
Compounds:
- CPLX0-7800 (MNXM507169; seedM:cpd29160)
- YgjD degradation products (MNXM89260; seedM:cpd26301)

The same reaction in each source database:
- ModelSEED: CPLX0-7800 = YgjD degradation products

Names: RXN0-5522.c

Source identifiers: ModelSEED rxn28732
MetaNetX MNXR178472
